Pathway figure: Agarwood’s Multi-Target Anti-inflammatory Action (Overview)
Paper: Anti-Inflammatory Properties of Agarwood (Aquilaria Spp.): An Integrated Review of Phytochemistry, Molecular Mechanisms, and Therapeutic Applications. Miao-Miao Zhang, et al. Drug Des Devel Ther. 2026;20(NA). PMC13012538, F1
Candidate Homo sapiens genes, from OCR of the figure and alias matching: NFKB1, MAPK1, MAPK3, MAPK11, MAPK12, MAPK13, MAPK14, MAPK8, MAPK9, MAPK10, TNF, IL1A, IL1B, IL6, IL12A, IL12B, CXCL8, BCL2, IL18

Caption: Agarwood’s Multi-Target Anti-inflammatory Action (Overview). Agarwood’s Multi-Target Anti-inflammatory Action (Overview). Inflammatory stimuli initiate pro-inflammatory responses by activating key signaling pathways such as NF-κB and MAPK. Agarwood and its bioactive components exert anti-inflammatory effects by inhibiting these central pathways, thereby reducing the production of various pro-inflammatory cytokines (eg, TNF-α, IL-1β, IL-6, IL-8, IL-12, IL-18) and inflammatory enzymes (eg, iNOS, COX, LOX). Furthermore, agarwood demonstrates cytoprotective properties by modulating anti-apoptotic pathways (eg, upregulating Bcl-2) and exerts synergistic antioxidant effects through Nrf2 activation. This multi-level intervention highlights agarwood’s comprehensive anti-inflammatory and tissue-protective potential
